GARIN
Organism: Homo sapiens
Source: UniProt family, family

Members (8):
GARIN1A, GARIN1B, GARIN2, GARIN3, GARIN4, GARIN5A, GARIN5B, GARIN6